Complex: Ngly1-Vcp-Ubxn1 complex
Species: Mus musculus
Database: CORUM
Synonyms: PNGase\u2013p97\u2013Y33K complex
Functions: ERAD pathway
Cell line: COS1 cells
Purification: pull down
Reference: PMID 16709668

Subunits (3):
- Ngly1 (N-glycanase 1): Peptide-N(4)-(N-acetyl-beta-glucosaminyl)asparagine amidase
- Ubxn1 (UBX domain protein 1): UBX domain-containing protein 1
- Vcp (valosin containing protein): Transitional endoplasmic reticulum ATPase
